Caption: Signalling pathways involved in macrophage activation by PCp-I.
Paper: Activation of RAW264.7 cells by PCp-I, a polysaccharide from Psoralea corylifolia L, through NF-κB/MAPK signalling pathway. Honglin Wang, et al. Int J Immunopathol Pharmacol. 2021 Jan-Dec;35:20587384211010058. PMC8058790, F9
Pathway figure: Activation of RAW264.7 cells by PCp-I, a polysaccharide from Psoralea corylifolia L, through NFKB/MAPK signalling pathway
